endometrial stromal tumour
Organism: Homo sapiens
Source: CancerGeneCensus, tumour types somatic

Members (2):
JAZF1, SUZ12